IMP biosynthesis via de novo pathway in Lacticaseibacillus paracasei (strain ATCC 334 / BCRC 17002 / CCUG 31169 / CIP 107868 / KCTC 3260 / NRRL B-441) (Lactobacillus paracasei)

Class: Purine metabolism

Sub-pathway: 5-amino-1-(5-phospho-D-ribosyl)imidazole from N(2)-formyl-N(1)-(5-phospho-D-ribosyl)glycinamide
Step 1 of 2: Phosphoribosylformylglycinamidine synthase subunit PurL, gene purL (LSEI_1751), UniProt Q037U9, EC 6.3.5.3
  N(2)-formyl-N(1)-(5-phospho-beta-D-ribosyl)glycinamide + L-glutamine + ATP + H2O = 2-formamido-N(1)-(5-O-phospho-beta-D-ribosyl)acetamidine + L-glutamate + ADP + phosphate + H(+) [RHEA:17129]
  Location: Cytoplasm
  Evidence for the pathway: by sequence model
Step 1 of 2: Phosphoribosylformylglycinamidine synthase subunit PurQ, gene purQ (LSEI_1752), UniProt Q037U8, EC 6.3.5.3, 3.5.1.2
  N(2)-formyl-N(1)-(5-phospho-beta-D-ribosyl)glycinamide + L-glutamine + ATP + H2O = 2-formamido-N(1)-(5-O-phospho-beta-D-ribosyl)acetamidine + L-glutamate + ADP + phosphate + H(+) [RHEA:17129]
  L-glutamine + H2O = L-glutamate + NH4(+) [RHEA:15889]
  Location: Cytoplasm
  Function: Part of the phosphoribosylformylglycinamidine synthase complex involved in the purines biosynthetic pathway. Catalyzes the ATP-dependent conversion of formylglycinamide ribonucleotide (FGAR) and glutamine to yield formylglycinamidine ribonucleotide (FGAM) and glutamate. The FGAM synthase complex is composed of three subunits. PurQ produces an ammonia molecule by converting glutamine to glutamate. PurL transfers the ammonia molecule to FGAR to form FGAM in an ATP-dependent manner. PurS interacts with PurQ and PurL and is thought to assist in the transfer of the ammonia molecule from PurQ to PurL.
  Evidence for the pathway: by sequence model

Sub-pathway: 5-amino-1-(5-phospho-D-ribosyl)imidazole-4-carboxamide from 5-amino-1-(5-phospho-D-ribosyl)imidazole-4-carboxylate
Step 1 of 2: Phosphoribosylaminoimidazole-succinocarboxamide synthase, gene purC (LSEI_1754), UniProt Q037U6, EC 6.3.2.6
  5-amino-1-(5-phospho-D-ribosyl)imidazole-4-carboxylate + L-aspartate + ATP = (2S)-2-[5-amino-1-(5-phospho-beta-D-ribosyl)imidazole-4-carboxamido]succinate + ADP + phosphate + 2 H(+) [RHEA:22628]
  Evidence for the pathway: by sequence model

Sub-pathway: 5-formamido-1-(5-phospho-D-ribosyl)imidazole-4-carboxamide from 5-amino-1-(5-phospho-D-ribosyl)imidazole-4-carboxamide (10-formyl THF route)
Step 1 of 1: Bifunctional purine biosynthesis protein PurH, gene purH (LSEI_1747), UniProt Q037V3, EC 2.1.2.3, 3.5.4.10
  (6R)-10-formyltetrahydrofolate + 5-amino-1-(5-phospho-beta-D-ribosyl)imidazole-4-carboxamide = 5-formamido-1-(5-phospho-D-ribosyl)imidazole-4-carboxamide + (6S)-5,6,7,8-tetrahydrofolate [RHEA:22192]
  IMP + H2O = 5-formamido-1-(5-phospho-D-ribosyl)imidazole-4-carboxamide [RHEA:18445]
  Evidence for the pathway: by sequence model

Sub-pathway: IMP from 5-formamido-1-(5-phospho-D-ribosyl)imidazole-4-carboxamide
Step 1 of 1: Bifunctional purine biosynthesis protein PurH, gene purH (LSEI_1747), UniProt Q037V3, EC 2.1.2.3, 3.5.4.10
  (6R)-10-formyltetrahydrofolate + 5-amino-1-(5-phospho-beta-D-ribosyl)imidazole-4-carboxamide = 5-formamido-1-(5-phospho-D-ribosyl)imidazole-4-carboxamide + (6S)-5,6,7,8-tetrahydrofolate [RHEA:22192]
  IMP + H2O = 5-formamido-1-(5-phospho-D-ribosyl)imidazole-4-carboxamide [RHEA:18445]
  Evidence for the pathway: by sequence model
